KPNA6 (karyopherin alpha 6 (importin alpha 7))
Signalling relations curated in SPIKE. Organism: Homo sapiens.

- Member of: Importin alpha (family)
- Interacts with: SPOP (Y2H) [PMID 17145710, 17353931]; QPRT (IP) [PMID 16713569]; GCC1 (IP) [PMID 16713569]; RAE1 (IP) [PMID 16713569]; RELB (Y2H) [PMID 14743216, 17145710]; RAC1 (Y2H) [PMID 20936779]; RAD51 (IP) [PMID 16713569]; AKR7A3 (IP) [PMID 16713569]; CDY1B (IP) [PMID 16713569]; DHPS (IP) [PMID 16713569]; AMPD2 (IP) [PMID 16713569]; RPLP1 (IP) [PMID 16713569]; GCH1 (IP) [PMID 16713569]; ALDH6A1 (IP) [PMID 16713569]; CRAT (IP) [PMID 16713569]; PRKAR2A (IP) [PMID 16713569]; PRKCI (IP) [PMID 16713569]; ASS1 (IP) [PMID 16713569]; GLUD1 (IP) [PMID 16713569]; PMM2 (IP) [PMID 16713569]; DMC1 (IP) [PMID 16713569]; KPNA5 (IP) [PMID 16713569]; NMNAT1 (IP) [PMID 16713569]; KLHL2 (IP) [PMID 16713569]; FBP1 (IP) [PMID 16713569]
- Interacts with: NIF3L1 (IP) [PMID 16713569]; GABARAPL2 (Y2H) [PMID 17145710, 17353931]; ANP32A (IP) [PMID 16713569]; CD2AP (IP) [PMID 16713569]; SUMO1 (IP) [PMID 16713569]; GAPDH (IP) [PMID 16713569]; RABAC1 (IP) [PMID 16713569]; GNPNAT1 (IP) [PMID 16713569]; ZNF521 (IP) [PMID 16713569]; SNW1 (IP) [PMID 16713569]; DUT (IP) [PMID 16713569]; CSE1L (IP) [PMID 16713569]; MTF1 (IP) [PMID 16713569]; TAF9 (IP) [PMID 16713569]; SNRPF (IP) [PMID 16713569]; CPOX (IP) [PMID 16713569]; CDYL (IP) [PMID 16713569]; SHMT1 (IP) [PMID 16713569]; PNP (IP) [PMID 16713569]; NME2 (IP) [PMID 16713569]; GMPPB (IP) [PMID 16713569]; IDH3A (IP) [PMID 16713569]; GLUD2 (IP) [PMID 16713569]; DLST (IP) [PMID 16713569]; PRDX2 (IP) [PMID 16713569]
- Interacts with: CAT (IP) [PMID 16713569]; PNPO (IP) [PMID 16713569]; CDA (IP) [PMID 16713569]; ECI2 (IP) [PMID 16713569]; PYCR3 (IP) [PMID 16713569]; ALAD (IP) [PMID 16713569]; RIDA (IP) [PMID 16713569]; RDH8 (IP) [PMID 16713569]; SH3KBP1 (IP) [PMID 16713569]; HSPE1 (IP) [PMID 16713569]; KCNAB2 (IP) [PMID 16713569]; KPNB1 (IP) [PMID 16713569]; GIT2 (IP) [PMID 16713569]